Pathway figure: Comparison of GlcNAc synthesis pathways in fungi and bacteria
Paper: N-Acetylglucosamine Functions in Cell Signaling. James B. Konopka. Scientifica (Cairo). 2012;2012:489208. PMC3551598, F2

Caption: Comparison of GlcNAc synthesis pathways in fungi and bacteria. C. albicans and bacteria such as E. coli are thought to sense forms of GlcNAc (shown in red) that are not intermediates in the cellular hexosamine synthesis pathway. De novo synthesis pathways for GlcNAc are shown in black.
